heptadecasphing-4-enine (cpd40390) in ModelSEED biochemistry

formula C17H36NO2, charge 1; SMILES CCCCCCCCCCCC/C=C/[C@@H](O)[C@@H]([NH3+])CO; InChIKey RBEJCQPPFCKTRZ-LHMZYYNSSA-O

Synonyms: (2S,3R,4E)-1,3-dihydroxyheptadec-4-en-2-aminium

ChEBI 74166

Consumed in:
- Lignoceroyl-CoA + heptadecasphing-4-enine <=> CoA + H+ + N-tetracosanoyl-heptadecasphing-4-enine (rxn50541)
- C26-CoA + heptadecasphing-4-enine <=> CoA + H+ + N-tetracosenoyl-heptadecasphing-4-enine (rxn50542)
- C26-CoA + heptadecasphing-4-enine <=> CoA + H+ + N-acyl-heptadecasphing-4-enine (rxn51913)
- strcoa + heptadecasphing-4-enine <=> CoA + H+ + N-octadecanoyl-heptadecasphing-4-enine (rxn56354)